Reaction: Mg(2+) [side 1] = Mg(2+) [side 2]
Mass and charge balanced. Transport between compartments.
Compounds:
- Mg(2+) (MNXM653; chebi:18420), Mg, charge 2, SMILES [Mg+2]

The same reaction in each source database:
- BiGG: Magnesium [model boundary] = Magnesium [extracellular]
- BiGG: Magnesium [periplasm] = Magnesium [extracellular]
- BiGG: Magnesium [chloroplast] = Magnesium [cytosol]
- BiGG: Magnesium [cytosol] = Magnesium [periplasm]
- BiGG: Magnesium [u] = Magnesium [chloroplast]
- BiGG: Magnesium [extracellular] = Magnesium [cytosol]
- MetaCyc: Mg2+ [outside] => Mg2+ [inside]
- Rhea: Mg(2+)(in) = Mg(2+)(out)
- SABIO-RK: Mg2+ [inside] <=> Mg2+ [outside]
- ModelSEED: Mg [inside] = Mg [outside]
- ModelSEED: Mg [outside] = Mg [inside]
- VMH: magnesium [extracellular] => magnesium [cytosol]
- VMH: magnesium [extracellular] => magnesium [periplasm]
- VMH: magnesium [cytosol] => magnesium [extracellular]
- VMH: magnesium [cytosol] => magnesium [periplasm]

Names: Mg exchange; Magnesium (Mg+2) transport via diffusion (extracellular to periplasm); Divalent cation (Mg2+) transport system, chloroplast; Magnesium (+2) transport in via diffusion; Divalent cation (Mg2+) transport system, thylakoid; Magnesium transport in/out via permease (no H+); TRANS-RXN-141.ce; TRANS-RXN-141.cd; TRANS-RXN-141.cp; magnesium (+2) transport in via diffusion; magnesium (Mg+2) transport via diffusion; magnesium transport in/out via permease (no H+); magnesium (Mg+2) transport via diffusion (extracellular to periplasm); MG2tex
EC numbers: 1.A.35.-.-
Source identifiers: BiGG EX_mg2_e, BiGG MG2tex, BiGG MG2th, BiGG MG2tpp, BiGG MG2tu, BiGG MGt5, MetaCyc TRANS-RXN-141, Rhea 29827, SABIO-RK 12062, ModelSEED rxn05616, ModelSEED rxn08922, ModelSEED rxn08923, ModelSEED rxn32889, VMH HMR_9586, VMH MG2tex, VMH MGt5, VMH MGt5pp
MetaNetX MNXR101507
